PKCtheta/Nfix
Type: complex
Organism: Homo sapiens
Identifier: SIGNOR-C121
Members: PRKCQ, NFIX

Curated causal relations that act on it:
- NFIX (Nuclear factor 1 X-type) is a component of PKCtheta/Nfix (complex).
  Evidence (PMID 20178747; Mus musculus, C2C12 cell): In the case of the MCK promoter, Nfix forms a complex with PKC theta that binds, phosphorylates, and activates MEF2A.
- PRKCQ (Protein kinase C theta type) is a component of PKCtheta/Nfix (complex).
  Evidence (PMID 20178747; Mus musculus, C2C12 cell): In the case of the MCK promoter, Nfix forms a complex with PKC theta that binds, phosphorylates, and activates MEF2A.